microRNA: hsa-miR-6860
Species: Homo sapiens
Database: miRTarBase
Content: experimentally tested microRNA to target interactions; genes are those of the organism named

Weak evidence from HITS-CLIP, PMID 19536157 (18):
COA4, CRCP, FSTL3, GRM1, OLR1, PHF7, PSMF1, RNF125, SH3D19, SHE, SNRPD3, STUM, TERF1, TMEM132E-DT, TMPRSS11BNL, TTC39C, ZNF154, ZNF549

Weak evidence from HITS-CLIP, PMID 21572407 (1):
KHDC4

Weak evidence from HITS-CLIP, PMID 23313552 (27):
AAR2 CENPL CFAP97D1 DCTN6 DDX19B DOCK7 FAHD1 GLG1 HMX3 IRAK1BP1 IRGQ ITPRIPL2 MCTS1 MRPS21 NAA30 OR7D2 OSCAR PARD6B PLAC8 PLXNA3 PPIL4 RTL8C SIX4 STK4 TVP23C
UBXN2A ZNF383

Weak evidence from HITS-CLIP, PMID 23706177 (6):
- DNAJC28 (DnaJ heat shock protein family (Hsp40) member C28)
- KCNE4 (potassium voltage-gated channel subfamily E regulatory subunit 4)
- MIGA1 (mitoguardin 1)
- RPL12 (ribosomal protein L12)
- SUSD5 (sushi domain containing 5)
- ZNF292 (zinc finger protein 292)

Weak evidence from HITS-CLIP, PMID 23824327 (58):
- ZNF284 (zinc finger protein 284)
- TBCCD1 (TBCC domain containing 1)
- SORD (sorbitol dehydrogenase)
- STRN3 (striatin 3)
- GOSR1 (golgi SNAP receptor complex member 1)
- RIPOR2 (RHO family interacting cell polarization regulator 2)
- RNF135 (ring finger protein 135)
- HACE1 (HECT domain and ankyrin repeat containing E3 ubiquitin protein ligase 1)
- KLHDC8A (kelch domain containing 8A)
- IMP4 (IMP U3 small nucleolar ribonucleoprotein 4)
- OTUD7B (OTU deubiquitinase 7B)
- ZNF445 (zinc finger protein 445)
- POFUT2 (protein O-fucosyltransferase 2)
- HEBP2 (heme binding protein 2)
- FUS (FUS DNA/RNA binding protein)
- MED17 (mediator complex subunit 17)
- MYBPC1 (myosin binding protein C1)
- SUGT1 (SGT1 assembly cochaperone of MIS12 kinetochore complex)
- PRECSIT (p53 regulated carcinoma associated Stat3 activating long intergenic non-protein coding transcript)
- PCCB (propionyl-CoA carboxylase subunit beta)
- WASF3 (WASP family member 3)
- FRMD8 (FERM domain containing 8)
- SFT2D2 (SFT2 domain containing 2)
- PAK4 (p21 (RAC1) activated kinase 4)
- SELPLG (selectin P ligand)
- ELOVL6 (ELOVL fatty acid elongase 6)
- SLC35E2A (solute carrier family 35 member E2A (pseudogene))
- MCCC2 (methylcrotonyl-CoA carboxylase subunit 2)
- MYPN (myopalladin)
- ABCF3 (ATP binding cassette subfamily F member 3)
- SLC25A16 (solute carrier family 25 member 16)
- BBS5 (Bardet-Biedl syndrome 5)
- PRSS21 (serine protease 21)
- FBXL20 (F-box and leucine rich repeat protein 20)
- AAK1 (AP2 associated kinase 1)
- GK5 (glycerol kinase 5)
- METTL27 (methyltransferase like 27)
- ZNF554 (zinc finger protein 554)
- MEI1 (meiotic double-stranded break formation protein 1)
- ENTPD1 (ectonucleoside triphosphate diphosphohydrolase 1)
- VEGFC (vascular endothelial growth factor C)
- GJD3 (gap junction protein delta 3)
- KLK2 (kallikrein related peptidase 2)
- GOSR2 (golgi SNAP receptor complex member 2)
- CHAF1B (chromatin assembly factor 1 subunit B)
- MED28 (mediator complex subunit 28)
- TRIM16L (tripartite motif containing 16 like (pseudogene))
- HAUS3 (HAUS augmin like complex subunit 3)
- MAGI3 (membrane associated guanylate kinase, WW and PDZ domain containing 3)
- SBNO1 (strawberry notch homolog 1)
- UFM1 (ubiquitin fold modifier 1)
- POPDC2 (popeye domain cAMP effector 2)
- LLGL1 (LLGL scribble cell polarity complex component 1)
- GPR75 (G protein-coupled receptor 75)
- S1PR2 (sphingosine-1-phosphate receptor 2)
- TBC1D15 (TBC1 domain family member 15)
- IGF2R (insulin like growth factor 2 receptor)
- SLC11A2 (solute carrier family 11 member 2)

Weak evidence from HITS-CLIP, PMID 24906430 (1):
GMPR

Weak evidence from HITS-CLIP, PMID 27418678 (4):
- COX6B1 (cytochrome c oxidase subunit 6B1)
- HSBP1 (heat shock factor binding protein 1)
- KLHL11 (kelch like family member 11)
- OTULIN (OTU deubiquitinase with linear linkage specificity)

Weak evidence from HITS-CLIP, PMID 28735896 (5):
FURIN, BCAS3, PATZ1, UQCRFS1, OCLN

Weak evidence from PAR-CLIP, PMID 20371350 (2):
ACVR2A, YTHDF1

Weak evidence from PAR-CLIP, PMID 21572407 (35):
- ZBTB44 (zinc finger and BTB domain containing 44)
- MRPS10 (mitochondrial ribosomal protein S10)
- WDR13 (WD repeat domain 13)
- AKR7A2 (aldo-keto reductase family 7 member A2)
- ZC3HAV1 (zinc finger CCCH-type containing, antiviral 1)
- SSH3 (slingshot protein phosphatase 3)
- XRCC2 (X-ray repair cross complementing 2)
- PPP1R1A (protein phosphatase 1 regulatory inhibitor subunit 1A)
- TOR1AIP1 (torsin 1A interacting protein 1)
- LIMD1 (LIM domain containing 1)
- VWA7 (von Willebrand factor A domain containing 7)
- ZNF460 (zinc finger protein 460)
- EMC1 (ER membrane protein complex subunit 1)
- ZNF417 (zinc finger protein 417)
- RPS15A (ribosomal protein S15a)
- CXCL10 (C-X-C motif chemokine ligand 10)
- PARP2 (poly(ADP-ribose) polymerase 2)
- CNBP (CCHC-type zinc finger nucleic acid binding protein)
- SMU1 (SMU1 DNA replication regulator and spliceosomal factor)
- SSH2 (slingshot protein phosphatase 2)
- ZNF331 (zinc finger protein 331)
- GON7 (GON7 subunit of KEOPS complex)
- PIK3R1 (phosphoinositide-3-kinase regulatory subunit 1)
- FUT1 (fucosyltransferase 1 (H blood group))
- PDE12 (phosphodiesterase 12)
- ATP8B3 (ATPase phospholipid transporting 8B3)
- NPY4R (neuropeptide Y receptor Y4)
- F2RL2 (coagulation factor II thrombin receptor like 2)
- PON1 (paraoxonase 1)
- GAPVD1 (GTPase activating protein and VPS9 domains 1)
- SACK1F (scaffolding CK1 anchoring protein F)
- DNAH10OS (dynein axonemal heavy chain 10 opposite strand)
- SLC24A4 (solute carrier family 24 member 4)
- EIF3H (eukaryotic translation initiation factor 3 subunit H)
- PEX2 (peroxisomal biogenesis factor 2)

Weak evidence from PAR-CLIP, PMID 22012620 (5):
DPY19L3, WNT10A, TPR, TMEM86A, RUNX1

Weak evidence from PAR-CLIP, PMID 22291592 (6):
- BCL11B (BCL11 transcription factor B)
- DCTN5 (dynactin subunit 5)
- GRK6 (G protein-coupled receptor kinase 6)
- PARVB (parvin beta)
- SYNGR1 (synaptogyrin 1)
- TLN2 (talin 2)

Weak evidence from PAR-CLIP, PMID 23446348 (7):
F8A3 MLH1 F8A2 UGDH UBB TOMM5 C1orf35

Weak evidence from PAR-CLIP, PMID 23592263 (10):
ZBTB34, NUFIP2, STMP1, KIAA1614, ARMH3, IKZF3, MRI1, SRSF3, PSMD3, PLXND1

Weak evidence from PAR-CLIP, PMID 26701625 (26):
- PSMG4 (proteasome assembly chaperone 4)
- CLDN4 (claudin 4)
- MID1IP1 (MID1 interacting protein 1)
- FAM53C (family with sequence similarity 53 member C)
- NTSR1 (neurotensin receptor 1)
- ZMIZ2 (zinc finger MIZ-type containing 2)
- LASP1 (LIM and SH3 protein 1)
- CAPN5 (calpain 5)
- PKM (pyruvate kinase M1/2)
- FIGNL1 (fidgetin like 1)
- AHCYL2 (adenosylhomocysteinase like 2)
- MAFK (MAF bZIP transcription factor K)
- ATG12 (autophagy related 12)
- TRAF7 (TNF receptor associated factor 7)
- RALY (RALY heterogeneous nuclear ribonucleoprotein)
- MAP4 (microtubule associated protein 4)
- PCNP (PEST proteolytic signal containing nuclear protein)
- WBP11 (WW domain binding protein 11)
- NF2 (NF2, moesin-ezrin-radixin like (MERLIN) tumor suppressor)
- DLG5 (discs large MAGUK scaffold protein 5)
- SLC7A5 (solute carrier family 7 member 5)
- CELF1 (CUGBP Elav-like family member 1)
- MTHFD1 (methylenetetrahydrofolate dehydrogenase, cyclohydrolase and formyltetrahydrofolate synthetase 1)
- LARP1 (La ribonucleoprotein 1, translational regulator)
- TIRAP (TIR domain containing adaptor protein)
- DAZAP1 (DAZ associated protein 1)

Weak evidence from PAR-CLIP, PMID 27292025 (47):
LIPA, DSEL, CYP4F3, HACD2, CARD6, VHL, LAMC3, CAPZB, RETREG3, CAD, TNPO1, FBXO47, CCDC8, RPL7L1, RHPN2, DDX52, RPL14, RHNO1, LPIN3, PRND, WT1, PAPLN, PRXL2C, BROX, HERPUD1,
FOXJ3, MARCHF6, TMEM169, TRAPPC2B, FAM117B, RPL23, TRPV1, KLF10, SMTNL2, ADGRL1, DFFB, ZNF451, TATDN3, EVC, MCRIP2, MTX3, VHLL, CD300LD, EXOSC2, ZNF844, ARSL, ZNF699
